MNXR202932: dissimilatory sulfite reductase

Reaction: [DsrC protein]-dithiol (MNXM1090353) + NADH (MNXM10) + sulfite (MNXM726339) = [DsrC protein]-trisulfide (MNXM1563453) + NAD(+) (MNXM8) + 3 H2O (WATER)
Not balanced or not checked.
EC numbers: 1.8.1.22 (dissimilatory sulfite reductase)

The same reaction in each source database:
- Rhea 78943: [DsrC protein]-trisulfide + NAD(+) + 3 H2O = [DsrC protein]-dithiol + sulfite + NADH + 3 H(+)
